sodium propionate
Rattus norvegicus, Comparative Toxicogenomics Database, MeSH C514135

Sodium propionate results in increased expression of mRNA:
- Mt1a (PMID 1597404)

Interactions in context:
- [sodium propionate co-treated with Cadmium] results in increased expression of MT1A mRNA (PMID 1597404)
- [sodium propionate co-treated with Dexamethasone] results in increased expression of MT1A mRNA (PMID 1597404)
